Organism: Homo sapiens
Source: TRRUST v2
Content: regulatory links found by sentence-based text mining and checked by hand

Activated targets (2):
- COL1A1 (collagen type I alpha 1 chain): PMID 22049076
- TAGLN (transgelin): PMID 14970199

Targets, direction not stated (2):
- SCAI (suppressor of cancer cell invasion): PMID 19625774
- SRF (serum response factor): PMID 14565952

Transcription factor: MKL1 (myocardin related transcription factor A)
